Transcription factor: Fus (fused in sarcoma)
Species: Mus musculus
Database: TRRUST v2
Content: regulatory links found by sentence-based text mining and checked by hand

Repressed targets (1):
- Mdm2 (MDM2 proto-oncogene): PMID 17234782

Targets, direction not stated (1):
- Sod2 (superoxide dismutase 2, mitochondrial): PMID 23834335
